side-IV
Organism: Drosophila melanogaster

Receptors in cell-cell communication lists:
1. beat-IIa: listed by FlyPhoneDB2; high rank; annotation
2. beat-IIb: listed by FlyPhoneDB2; high rank; annotation